Schematic overview presenting the role of RasGRP3 in mediating the Ras signaling pathways in breast carcinoma cells
Function of RasGRP3 in the formation and progression of human breast cancer. Zsuzsanna Nagy, et al. Mol Cancer. 2014;13:96-96. PMC4113147, F8

A schematic overview presenting the role of RasGRP3 in mediating the Ras signaling pathways in breast carcinoma cells. The signaling of growth factors (such as IGF-I and EGF) through downstream signaling molecules to ERα is mediated by RasGRP3. Inhibition of the Ras signaling pathway at the RasGRP3 level bears the potential to suppress downstream activation and ligand independent activation of ERα resulting in a decreased proliferation and chemotherapeutic resistance. Abbreviations: IGFR: insulin-like growth factor-I receptor; EGFR: epidermal growth factor receptor; HER-2: Human Epidermal Growth Factor Receptor 2; IGF-I: insulin-like growth factor-I; EGF: epidermal growth factor; PLC: phospholipase C; DAG: diacylglycerol; C1: C1 domain; RasGRP3: Ras guanil nucleotid releasing protein 3; GTP: guanosine triphosphate; Ras: H-Ras or R-Ras; Raf: raf kinase; MEK and ERK 1/2: mitogen-activated protein kinases; PI3K: phosphoinositide 3-kinase; Akt: Akt kinase; ER: estrogen receptor alpha; P: phosphate group.

Automatic matches of the figure's words to Mus musculus gene names (unchecked): Egf, Rasgrp3, ci, ras
